Organism: Francisella tularensis subsp. tularensis (strain SCHU S4 / Schu 4)

Sub-pathway: 1-deoxy-D-xylulose 5-phosphate from D-glyceraldehyde 3-phosphate and pyruvate
Step 1 of 1: 1-deoxy-D-xylulose-5-phosphate synthase, gene dxs (FTT_1018c), UniProt Q5NG39, EC 2.2.1.7
  D-glyceraldehyde 3-phosphate + pyruvate + H(+) = 1-deoxy-D-xylulose 5-phosphate + CO2 [RHEA:12605]
  Cofactors: Mg(2+), thiamine diphosphate
  Evidence for the pathway: by sequence model

Pathway: 1-deoxy-D-xylulose 5-phosphate biosynthesis (metabolic intermediate biosynthesis) in Francisella tularensis subsp. tularensis (strain SCHU S4 / Schu 4).
